Ligand: GNE-131
Type: synthetic organic

Targets:
1. Nav1.1 [SCN1A] (inhibitor, inhibition; pIC50 7.3; human; PMID 29737846)
2. Nav1.2 [SCN2A] (inhibitor, inhibition; pIC50 8.1; human; PMID 29737846)
3. Nav1.5 [SCN5A] (inhibitor, inhibition; pIC50 7.0; human; PMID 29737846)
4. Nav1.6 [SCN8A] (inhibitor, inhibition; pIC50 7.0; human; PMID 29737846)
5. Nav1.7 [SCN9A] (inhibitor, binding; pIC50 8.0; human; PMID 29737846)
6. Nav1.7 [SCN9A] (inhibitor, inhibition; pIC50 8.5; human; PMID 29737846)